Overview of the cellular processes influencing cellular glutathione homeostasis leading to glutathione overaccumulation
Genetic and Environmental Factors Influencing Glutathione Homeostasis in Saccharomyces cerevisiae. Gabriel G. Perrone, et al. Mol Biol Cell. 2005 Jan;16(1):218-230. PMC539166, F3

Overview of the cellular processes influencing cellular glutathione homeostasis leading to glutathione overaccumulation. The figure depicts the glutathione biosynthetic pathway, its position in cellular metabolism, and known and putative transport routes, some of which may mediate glutathione efflux. Boxed annotations indicate some of the cellular processes that are essential to prevent abnormal glutathione homeostasis.
